Organism: Homo sapiens
Source: DisGeNet, disease

Members (6):
CP, DRD2, HTR2A, OPRM1, PDYN, PPP1R1B

Category: Ballismus